MNXR191972: reaction in the MetaNetX namespace

Reaction: beta-maltose (MNXM1106001) [side 1] = beta-maltose (MNXM1106001) [side 2]
Mass and charge balanced. Transport between compartments.
Compounds:
- beta-maltose (MNXM1106001; chebi:18147), C12H22O11, charge 0, SMILES OC[C@H]1O[C@H](O[C@H]2[C@H](O)[C@@H](O)[C@H](O)O[C@@H]2CO)[C@H](O)[C@@H](O)[C@@H]1O

The same reaction in each source database:
- Rhea 29731: beta-maltose(in) = beta-maltose(out)
